Curated chemical-gene interactions, Comparative Toxicogenomics Database
Organism: Danio rerio

The compound results in increased expression of protein:
- ptgs2a (PMID 17823451)

Compound: Aristolochic Acids (MeSH D034341)
